Organism: Mycoplasma genitalium G37
Source: MgenCyc 16.0

This is the pathway S-adenosylmethionine biosynthesis

Identifier: SAM_PWY
Pathway class: Pathway
